Pyrrolidonecarboxylic Acid
Rattus norvegicus, Comparative Toxicogenomics Database, MeSH D011761

Effects on cell and tissue processes:
- [colistinmethanesulfonic acid affects amino acid biosynthetic process] which results in increased abundance of Pyrrolidonecarboxylic Acid, in Kidney (PMID 35189178)
- [Benzo(a)pyrene affects amino acid metabolic process] which affects the abundance of Pyrrolidonecarboxylic Acid, in Lung (PMID 36736873)
- [daidzein affects amino acid metabolic process] which results in increased abundance of Pyrrolidonecarboxylic Acid, in Plasma (PMID 39954026)
- [Genistein affects amino acid metabolic process] which results in increased abundance of Pyrrolidonecarboxylic Acid, in Plasma (PMID 39954026)
- [Indomethacin affects amino acid metabolic process] which results in decreased abundance of Pyrrolidonecarboxylic Acid, in Urine (PMID 36868495)
- [Carticaine affects amino acid transport] which results in decreased secretion of Pyrrolidonecarboxylic Acid, in Schwann Cells, Cell Line, Transformed (PMID 39580065)
- [Lidocaine affects amino acid transport] which results in decreased secretion of Pyrrolidonecarboxylic Acid, in Schwann Cells, Cell Line, Transformed (PMID 39580065)
- [methylmercuric chloride affects glutamate metabolic process] which results in decreased abundance of Pyrrolidonecarboxylic Acid, in Feces (PMID 31918252)
- [Sodium Fluoride affects metabolic process] which results in decreased abundance of Pyrrolidonecarboxylic Acid, in Serum (PMID 34089294)
- [Cisplatin affects regulation of metabolic process] which results in increased abundance of Pyrrolidonecarboxylic Acid, in Urine (PMID 31926187)
